Richards2016 - Genome-scale metabolic reconstruction of Methanococcus maripaludis (iMR539) (BioModels BIOMD0000001099): Coenzyme B12 Synthesis
Organism: Methanococcus maripaludis
1 reaction and 1 gene.

1. Precorrin 8X 11,12-methylmutase, EC 5.4.1.2
   H+ + Precorrin 8 <=> Hydrogenobyrinate  (cytosol)
   Genes: MMP0330